DEFB107B (Homo sapiens): relations recorded in Comparative Toxicogenomics Database

DEFB107B is affected by acrylamide [PMID 32763439]; aflatoxin B1 [PMID 27153756]; cadmium atom [PMID 35301059].